Processive synthesis on the C-strand of the telomere

Organism: Homo sapiens
Source: Reactome R-HSA-174414; GO: telomere maintenance via semi-conservative replication (GO:0032201)

Once polymerase switching from pol alpha to pol delta is complete the processive synthesis of a short run of DNA called an Okazaki fragment begins. DNA synthesis is discontinuous and as the extending Okazaki fragment reaches the RNA primer, this primer is folded into a single-stranded flap, which is removed by endonucleases. The process of extension is completed by the ligation of adjacent Okazaki fragments.
PMID: 1671046

Part of: Telomere C-strand (Lagging Strand) Synthesis
Sub-pathways:
- Removal of the Flap Intermediate from the C-strand

Steps, following the curated links (steps without a link are placed after those that make their inputs):

Reaction 1: Formation of C-strand Okazaki fragments
Equation: dGTP + Processive complex loaded on telomere + dATP + TTP + dCTP → Processive complex loaded on telomere:Okazaki fragment complex
Compartment: nucleoplasm
Enzyme or catalyst: Processive complex loaded on telomere, DNA-directed DNA polymerase activity (active unit: DNA Polymerase delta tetramer) (EC 2.7.7.7)
After RFC initiates the assembly of the primer recognition complex, the complex of pol delta and PCNA is responsible for incorporating the additional nucleotides prior to the position of the next downstream initiator RNA primer. On the lagging strand, short discontinuous segments of DNA, called Okazaki fragments, are synthesized on RNA primers. The average length of the Okazaki fragments is 100 nucleotides. Polymerase switching is a key event that allows the processive synthesis of DNA by the pol delta and PCNA complex (Lee and Hurwitz 1990, Tsurimoto and Stillman 1991, Nethanel et al. 1992, Brown and Campbell 1993, Waga et al.1994, Bambara et al. 1997). PCNA increases the processivity of the DNA polymerase delta during telomeric C-strand synthesis in a human telomere replication model, but it does not eliminate the DNA polymerase delta stalling on the G-rich template (Lormand et al. 2013).
Where:
  Processive complex loaded on telomere = complex of RNA primer-DNA primer:G-strand extended telomere:PCNA, DNA Polymerase delta tetramer
  RNA primer-DNA primer:G-strand extended telomere:PCNA = complex of Shelterin complex, PCNA homotrimer, RNA primer, DNA primer, polynucleotide
  Shelterin complex = complex of TINF2, ACD, TERF1 homodimer, POT1, 2 TERF2IP, TERF2 homodimer
  TERF1 homodimer = complex of 2 TERF1
  TERF2 homodimer = complex of 2 TERF2
  PCNA homotrimer = complex of 3 PCNA
  DNA Polymerase delta tetramer = complex of POLD2, POLD4, POLD3, POLD1
  TTP = dTTP(4-)
  Processive complex loaded on telomere:Okazaki fragment complex = complex of Shelterin complex, PCNA homotrimer, RNA primer, polynucleotide, C-strand Okazaki fragment, DNA Polymerase delta tetramer
PMID: 8144677, 24038470, 1974050, 9081985, 8104944, 1328683, 1671046
Follows, from another pathway: Formation of Processive Complex on the C-strand of the telomere (in Polymerase switching on the C-strand of the telomere)
Followed by: step 2

Reaction 2: Formation of the Flap Intermediate on the C-strand
Equation: Processive complex loaded on telomere:Okazaki fragment complex + ATP + H2O → ADP + Processive complex loaded on telomere:Okazaki fragment:Flap + H+ + Pi
Compartment: nucleoplasm
Enzyme or catalyst: BLM,WRN, 3'-5' DNA helicase activity (EC 5.6.2.4)
When the polymerase delta:PCNA complex reaches a downstream Okazaki fragment, strand displacement synthesis occurs. The primer containing 5'-terminus of the downstream Okazaki fragment is folded into a single-stranded flap (Podust et al. 1995, Bae et al. 2001, Maga et al. 2001). The helicase activity of either WRN (Werner syndrome protein) or BLM (Bloom syndrome helicase) is needed for DNA polymerase delta progression and strand displacement synthesis across G-rich telomeric repeats during lagging strand (C-strand) synthesis (Li et al. 2017).
Where:
  Processive complex loaded on telomere:Okazaki fragment:Flap = complex of Shelterin complex, Flap, PCNA homotrimer, polynucleotide, C-strand Okazaki fragment, DNA Polymerase delta tetramer
  BLM,WRN = any of BLM, WRN
PMID: 7711022, 27849570, 11724925, 11473323
Followed by: Removal of the Flap Intermediate from the C-strand
Leads on, in another pathway, to: RPA binds to the Flap on the C-strand (in Removal of the Flap Intermediate from the C-strand)

Reaction 3: Joining of adjacent Okazaki fragments of the C-strand
Equation: Processive complex loaded on telomere:nicked DNA from adjacent Okazaki fragments → Processive complex loaded on telomere:ligated C-strand Okazaki fragments
Compartment: nucleoplasm
Enzyme or catalyst: LIG1, DNA ligase activity (EC 6.5.1)
Removal of the flap by FEN1 leads to the generation of a nick between the 3'-end of the upstream Okazaki fragment and the 5'-end of the downstream Okazaki fragment. DNA ligase I (LIG1) then seals the nicks between adjacent processed Okazaki fragments to generate intact double-stranded DNA (Turchi and Bambara 1993, Bambara et al. 1997, Waga and Stillman 1998, Levin et al. 2000). LIG1 is necessary for ligation of Okazaki fragments at the lagging telomere DNA strand. LIG1 deficiency results in telomere instability, manifested through telomere sister fusions, which is a consequence of DNA breaks in the lagging strand (C-strand) (Le Chalony et al. 2012).
Where:
  Processive complex loaded on telomere:nicked DNA from adjacent Okazaki fragments = complex of Shelterin complex, C-strand Okazaki fragment minus Flap, PCNA homotrimer, polynucleotide, DNA Polymerase delta tetramer
  Processive complex loaded on telomere:ligated C-strand Okazaki fragments = complex of Shelterin complex, PCNA homotrimer, polynucleotide, ligated C-strand Okazaki fragment, DNA Polymerase delta tetramer
PMID: 8392066, 9081985, 22460582, 9759502, 10959839
Follows, from another pathway: Removal of remaining Flap from the C-strand (in Removal of the Flap Intermediate from the C-strand)
Leads on, in another pathway, to: Disassociation of Processive Complex and Completed Telomere End (in Telomere C-strand (Lagging Strand) Synthesis)

Participating genes (sub-pathways included) (19): ACD, BLM, DNA2, FEN1, LIG1, PCNA, POLD1, POLD2, POLD3, POLD4, POT1, RPA1, RPA2, RPA3, TERF1, TERF2, TERF2IP, TINF2, WRN